Reaction: (3Z)-Phycocyanobilin + Acceptor <=> (3Z)-Phytochromobilin + Reduced acceptor + 2 H+
KEGG reaction R05040

[Equation]
(3Z)-Phycocyanobilin + Acceptor <=> (3Z)-Phytochromobilin + Reduced acceptor + 2 H+

[Compounds]
Acceptor (C00028)
Reduced acceptor (C00030)
H+ (C00080, H)
(3Z)-Phycocyanobilin (C05786, C33H38N4O6)
(3Z)-Phytochromobilin (C05913, C33H36N4O6)

[Substrate-product pairs]
(3Z)-Phycocyanobilin / (3Z)-Phytochromobilin (RC01618)

[Pathways]
Porphyrin metabolism (map00860)
